L-phenylalanine degradation in Rhodopseudomonas palustris (strain BisB5)

Class: Amino-acid degradation

Sub-pathway: acetoacetate and fumarate from L-phenylalanine
Step 4 of 6: Homogentisate 1,2-dioxygenase, gene hmgA (RPD_1018), UniProt Q13CD3, EC 1.13.11.5
  homogentisate + O2 = 4-maleylacetoacetate + H(+) [RHEA:15449]
  Cofactors: Fe cation
  Evidence for the pathway: by sequence model
